Chang2011_MetabolicNetworkReconstruction_ChlamydomonasReinhardtii (BioModels MODEL1106200000): Demand
Organism: Chlamydomonas reinhardtii
26 reactions.

Boundary reactions, chloroplast, leaves the system: Apotransferrin; Isocitrate; Sodium; Nitric oxide; photon (417 to 472 nm, indigo/blue); photon (608 to 666 nm, orange/red).

Boundary reactions, cytosol, leaves the system: Asn(-b1)GlcNAc(4-b1)GlcNAc(4-b1)Man[(6-a1)Man](3-a1)Man; Calcitriol; Ferricytochrome b5; Homocarnosine; L-Leucyl-tRNA(Leu); Sodium; photon (281 to 306 nm, UVB).

Boundary reactions, mitochondria, leaves the system: (R)-3-Hydroxybutanoate; L-Glutamate 5-semialdehyde; Sodium; Ureidoglycine; (-)-Ureidoglycolate.

Boundary reactions, glyoxysome, leaves the system: (R)-3-Hydroxybutanoate; Sodium.

Boundary reactions, thylakoid Lumen, leaves the system: O2 (Dummy metabolite to resolve Type IV path); photon (406 to 454 nm, indigo/blue); photon (378 to 482 nm, violet/blue); photon (659 to 684 nm, red); photon (662 to 691 nm, red).

Boundary reactions, eyespot, leaves the system: photon (451 to 526 nm, blue/green).